# AMPA receptor complex (anti-GluA2-b)
Organism: Rattus norvegicus
Source: CORUM 5.0

Subunits:
1. Abhd6
2. Cacng2
3. Cacng3
4. Cacng4
5. Cacng7
6. Cacng8
7. Cnih2
8. Cnih3
9. Cpt1c
10. Frrs1l
11. Gria1
12. Gria2
13. Gria3
14. Gria4
15. Gsg1l
16. Lrrtm4
17. Nrn1
18. Olfm1
19. Olfm2
20. Olfm3
21. Prrt1
22. Prrt2
23. Shisa9
24. Vwc2
25. Vwc2l